Pathway figure: TRPC channel-derived calcium fluxes differentially regulate ATP and flow–induced activation of eNOS
Paper: TRPC channel-derived calcium fluxes differentially regulate ATP and flow–induced activation of eNOS. Tenderano T. Muzorewa, et al. Nitric Oxide. ;111-112:1-13. PMC8145791, F14
Text mining of the figure suggests these Homo sapiens genes: TRPC4, TRPC3, ORAI1

Caption: Summary of the flow- and ATP-induced eNOS activation pathway. Shear stress induces autocrine ATP release. ATP activates PLC via G-protein receptors allowing PLC to hydrolyze PIP2 to form DAG and IP3. IP3 diffuses and binds to receptors on the endoplasmic reticulum (ER) causing store depletion which activates the SOC TRPC3 and (putatively) Orai1. DAG promotes opening of store-independent TRPC4s. There is a combined effect of TRPC3 and TRPC4 activation. The increase in intracellular calcium allows for Ca2+/Calmodulin-mediated eNOS activation which leads to NO production regulated by TRPC3- and TRPC4- mediated calcium entry. We deduced that ATP-independent recruitment of TRPC4 occurs in response to flow. The participation of Orai1 in this pathway is unclear (grey dotted line).
